phenol + NADH + O2 + H(+) = hydroquinone + NAD(+) + H2O
Rhea reaction RHEA:55796

Left side:
- phenol: CHEBI:15882; formula C6H6O, charge 0; SMILES Oc1ccccc1
- NADH [NADH(2−)]: CHEBI:57945; formula C21H27N7O14P2, charge -2; SMILES NC(=O)C1=CN([C@@H]2O[C@H](COP(=O)([O-])OP(=O)([O-])OC[C@H]3O[C@@H](n4cnc5c(N)ncnc54)[C@H](O)[C@@H]3O)[C@@H](O)[C@H]2O)C=CC1
- O2 [dioxygen]: CHEBI:15379; formula O2, charge 0; SMILES O=O
- H(+) [hydron]: CHEBI:15378; formula H, charge 1; SMILES [H+]
Right side:
- hydroquinone: CHEBI:17594; formula C6H6O2, charge 0; SMILES Oc1ccc(O)cc1
- NAD(+) [NAD(1−)]: CHEBI:57540; formula C21H26N7O14P2, charge -1; SMILES NC(=O)c1ccc[n+]([C@@H]2O[C@H](COP(=O)([O-])OP(=O)([O-])OC[C@H]3O[C@@H](n4cnc5c(N)ncnc54)[C@H](O)[C@@H]3O)[C@@H](O)[C@H]2O)c1
- H2O [water]: CHEBI:15377; formula H2O, charge 0; SMILES O
Reaction SMILES (left to right): OC1=CC=CC=C1.NC(=O)C1=CN([C@@H]2O[C@H](COP(=O)([O-])OP(=O)([O-])OC[C@H]3O[C@@H](N4C=NC5=C4N=CN=C5N)[C@H](O)[C@@H]3O)[C@@H](O)[C@H]2O)C=CC1.O=O.[H+]>>OC1=CC=C(O)C=C1.NC(=O)C1=CC=C[N+]([C@@H]2O[C@H](COP(=O)([O-])OP(=O)([O-])OC[C@H]3O[C@@H](N4C=NC5=C4N=CN=C5N)[C@H](O)[C@@H]3O)[C@@H](O)[C@H]2O)=C1.[H]O[H]
Status: approved, chemically balanced.
Cross-references: MetaCyc RXN-17570

Enzymes curated in Swiss-Prot (6 proteins, 3 organisms):
- Mycolicibacterium goodii (Mycobacterium goodii): mimA, Propane 2-monooxygenase, hydroxylase component large subunit (E9RFS9; experimental; PMID:23171424, PMID:21183637); mimC, Propane 2-monooxygenase, hydroxylase component small subunit (E9RFT1; experimental; PMID:23171424, PMID:21183637)
- Mycolicibacterium smegmatis (strain ATCC 700084 / mc(2)155) (Mycobacterium smegmatis): mimA, Propane 2-monooxygenase, hydroxylase component large subunit (A0QTU8; experimental; PMID:23171424, PMID:23892738, PMID:21183637); mimC, Propane 2-monooxygenase, hydroxylase component small subunit (I7FA35; experimental; PMID:23171424, PMID:23892738, PMID:21183637)
- Gordonia sp. (strain TY-5): prmC, Propane 2-monooxygenase, hydroxylase component small subunit (Q768T3; curator inference; PMID:21183637); prmA, Propane 2-monooxygenase, hydroxylase component large subunit (Q768T5; curator inference; PMID:21183637)

Literature: PMID:26293913
